RPR260243
organism not stated, Comparative Toxicogenomics Database, MeSH C499186

RPR260243 results in increased activity of protein:
- KCNH2 (PMID 15976038)
